Possible Homo sapiens genes, matched automatically to the figure's text: RHOA, MTOR, BACE1, VIP, DIAPH2, GRB2, TRAT1, FURIN, RSPO4, PDLIM7, MYL2, MYC, ITGB1, TLN1, PERP, FAU, COPB1, COPB2, CYFIP1, RAC1, RPL8, RAB10, PEA15, RPL35A, GAB1, PIK3R1, OCRL, PI3, CBL, RAB35, DNM2, DAB2, MYO6, FGD4, CDC42, IRS2, CLTC, CLTA, DNM1, LIMK1, ARHGEF9, CFL1, LIMK2, CTTN, IQGAP2, NCKAP1, ACTR3, ARPC2, RACGAP1, ABI1

Caption: Results from validation screens for Listeria infection. (A) Gene clusters (STRING stringency, 0.7) of functional groups obtained with all hits that gave consistent results for infection with no more than one outlier out of 7 or 8 individual siRNA sequences or pools: (i) action-related cluster, (ii) RAC1 and Arp2/3 activation-related cluster, (iii) integrin/collagen-related cluster, (iv) receptor tyrosine kinase (RTK) signaling and GRB2-related cluster, (v) proteolytic cleavage, (vi) genes connected to interleukin-10 (IL-10), (vii) ribosome-related cluster, (viii) coatomer-related cluster, and (ix) proteasome-related cluster. Knockdowns that resulted in cell numbers lower than 500 are marked with asterisks. (B) Validation results for genes that have been shown to be involved in Met/InlB-dependent Listeria invasion (gray background) or that can be associated with the Met/InlB pathway (STRING stringencies of 0.235 for furin/MET and 0.4 for other connections). References are indicated in parentheses. (C) Infection Z score color code and diagram depicting the expectation according to published results (center) as well as results obtained with the Dharmacon pooled genome-wide libraries (DP), with the Ambion silencer select unpooled siRNAs (AU-SiSel_1 to -3), the Ambion silencer unpooled siRNAs (AU-Sil_1 to -3), and the Sigma esiRNA pooled siRNAS (EsiRNA).
Paper: Genome-Wide siRNA Screen Identifies Complementary Signaling Pathways Involved in Listeria Infection and Reveals Different Actin Nucleation Mechanisms during Listeria Cell Invasion and Actin Comet Tail Formation. Andreas Kühbacher, et al. mBio. 2015 May-Jun;6(3):e00598-15. PMC4442140, F3
Pathway figure: Results from validation screens for Listeria infection
